Reaction: diphosphate (MNXM11) + 1-(5-O-phospho-beta-D-ribofuranosyl)-5-(sulfanylcarbonyl)pyridinium-3-carbonyl adenylate (MNXM745226) = H(+) (MNXM1) + ATP (MNXM3) + pyridinium-3-carboxylate-5-thiocarboxylate mononucleotide (MNXM745495)
Mass and charge balanced.
Compounds:
- diphosphate (MNXM11; chebi:33019), HO7P2, charge -3, SMILES [H]OP(=O)([O-])OP(=O)([O-])[O-]
- 1-(5-O-phospho-beta-D-ribofuranosyl)-5-(sulfanylcarbonyl)pyridinium-3-carbonyl adenylate (MNXM745226; chebi:137358), C22H23N6O16P2S, charge -3, SMILES NC1=NC=NC2=C1N=CN2[C@@H]1O[C@H](COP(=O)([O-])OC(=O)C2=CC(C(=O)[S-])=C[N+]([C@@H]3O[C@H](COP(=O)([O-])[O-])[C@@H](O)[C@H]3O)=C2)[C@@H](O)[C@H]1O
- H(+) (MNXM1; mnx:PROTON), H, charge 1, SMILES [H+]
- ATP (MNXM3; chebi:30616), C10H12N5O13P3, charge -4, SMILES NC1=NC=NC2=C1N=CN2[C@@H]1O[C@H](COP(=O)([O-])OP(=O)([O-])OP(=O)([O-])[O-])[C@@H](O)[C@H]1O
- pyridinium-3-carboxylate-5-thiocarboxylate mononucleotide (MNXM745495; chebi:138330), C12H11NO10PS, charge -3, SMILES O=C([O-])C1=C[N+]([C@@H]2O[C@H](COP(=O)([O-])[O-])[C@@H](O)[C@H]2O)=CC(C(=O)[S-])=C1

The same reaction in each source database:
- KEGG: ATP + Pyridinium-3-carboxy-5-thiocarboxylic acid mononucleotide <=> Diphosphate + 1-(5-O-Phospho-beta-D-ribofuranosyl)-5-(sulfanylcarbonyl)pyridin-1-ium-3-carbonyl adenylate
- MetaCyc: ATP + pyridin-1-ium-3-carboxylate-5-thiocarboxylate mononucleotide + H+ => 1-(5-O-phospho-beta-D-ribofuranosyl)-5-(sulfanylcarbonyl)pyridin-1-ium-3-carbonyl adenylate + diphosphate
- Rhea: pyridinium-3-carboxylate-5-thiocarboxylate mononucleotide + ATP + H(+) = 1-(5-O-phospho-beta-D-ribofuranosyl)-5-(sulfanylcarbonyl)pyridinium-3-carbonyl adenylate + diphosphate
- ModelSEED: ATP + PCTMN = PPi + 1-(5-O-phospho-beta-D-ribofuranosyl)-5-(sulfanylcarbonyl)pyridin-1-ium-3-carbonyl adenylate

Names: intrinsic cysteine-dependent pyridinium-3,5-bisthiocarboxylic acid mononucleotide synthase
EC numbers: 4.4.1.37 (intrinsic cysteine-dependent pyridinium-3,5-bisthiocarboxylic acid mononucleotide synthase)
Source identifiers: KEGG R12063, MetaCyc RXN-19047, Rhea 54772, ModelSEED rxn41017
MetaNetX MNXR170360
